Pathway figure: Illuminating insights into opsin 3 function in the skin
Paper: Illuminating insights into opsin 3 function in the skin. Lauren E. Olinski, et al. Adv Biol Regul. ;75:100668-100668. PMC7059126, F1
Text mining of the figure suggests these Homo sapiens genes: PC, TRPA1, MC1R, MITF

Caption: A. UVB induces DNA damage, causing the release of pro-opiomelanocortin (POMC) by keratinocytes and melanocytes. POMC is cleaved to αMSH, the endogenous agonist for the melanocortin-1 receptor (MC1R) in melanocytes. Activation of MC1R signals via Gαs to increase intracellular cAMP levels through activation of adenylyl cyclase (AC). cAMP renders protein kinase A (PKA) catalytically active, phosphorylating cAMP response element binding protein (CREB) which upregulates microphthalmia-associated transcription factor (MITF). The subsequent MITF-driven increase in expression of melanogenic enzymes like tyrosinase (TYR) leads to an increase in melanin within melanosomes (brown circles) and melanin transfer to keratinocytes, which occurs in 12–24 h after UVB exposure.B. UVA, detected by an as yet unidentified melanocyte photoreceptor, leads to retinal-dependent activation of Gαq/11, which stimulate phospholipase C-β (PLCβ) to hydrolyze phosphatidylinositol 4,5-bisphosphate (PIP2) to diacylglycerol (DAG) and inositol triphosphate (IP3). IP3 binds its cognate receptor IP3R, increasing Ca2+ flux from the endoplasmic reticulum (ER). This pathway also activates transient receptor potential cation channel A1 (TRPA1), leading to Ca2+ influx and a further increase in intracellular Ca2+. Ca2+ from both sources is required for the increase melanin synthesis that can be detected 1 h after exposure (; ; ).
